Reaction: S-adenosyl-L-homocysteine + N-Acetyl-S-trans,trans-farnesyl-L-cysteine methyl ester = Acetyl-farnesyl-cysteine + (S)-S-adenosyl-L-methionine
Not balanced or not checked.

The same reaction in each source database:
- SABIO-RK: S-Adenosyl-L-methionine + N-Acetyl-S-trans,trans-farnesyl-L-cysteine = S-Adenosyl-L-homocysteine + N-Acetyl-S-trans,trans-farnesyl-L-cysteine methyl ester

Names: protein-S-isoprenylcysteine O-methyltransferase
EC numbers: 2.1.1.100 (protein-S-isoprenylcysteine O-methyltransferase)
Source identifiers: SABIO-RK 12190
MetaNetX MNXR131143
